SMYD1 (SET and MYND domain containing 1)
Homo sapiens, CollecTRI2

Regulator class: transcription cofactor
Content: signed links from curated resources and from text mining of abstracts (ExTRI2); counts in brackets are statements of an increase or a decrease

Activated targets (9):
- HAND2 (heart and neural crest derivatives expressed 2): ExTRI2 (2 up, 0 down); PMID 11923873, 33054971
- IL6 (interleukin 6): ExTRI2 (3 up, 0 down); PMID 34944023
- IRX4 (iroquois homeobox 4): ExTRI2; PMID 21071677
- ISL1 (ISL LIM homeobox 1): ExTRI2 (2 up, 0 down); PMID 33869215
- P2RX7 (purinergic receptor P2X 7): ExTRI2; PMID 37385529
- PML (PML nuclear body scaffold): ExTRI2; PMID 33241844
- PPARA (peroxisome proliferator activated receptor alpha): ExTRI2; PMID 30061404
- PPARGC1A (PPARG coactivator 1 alpha): ExTRI2 (5 up, 0 down); PMID 32574189, 30061404
- RXRA (retinoid X receptor alpha): ExTRI2; PMID 30061404

Repressed targets (2):
- NPPA (natriuretic peptide A): ExTRI2 (0 up, 2 down); PMID 33869215
- KCND2 (potassium voltage-gated channel subfamily D member 2): ExTRI2; PMID 16239150

Targets with no sign in the literature, given a positive sign by the database's default rules (3):
- NACA (nascent polypeptide associated complex subunit alpha): ExTRI2; PMID 37443729
- CD8B (CD8 subunit beta): ExTRI2; PMID 9013956
- PERM1 (PPARGC1 and ESRR induced regulator, muscle 1): ExTRI2; PMID 32574189
